Pathway figure: Jasplakinolide induces primary cilium formation through cell rounding and YAP inactivation
Paper: Jasplakinolide induces primary cilium formation through cell rounding and YAP inactivation. Tomoaki Nagai, et al. PLoS One. 2017;12(8):e0183030. PMC5552318, Fig 7
Text mining of the figure suggests these Homo sapiens genes: ACTC1, ACTG1, ACTB, YY1AP1, ACTG2, SRC, LATS2, ACTA2, ACTA1, LATS1

Caption: (A) Illustration of Jasp-induced changes in cell morphology and adhesiveness. (Left) When cells are cultured at low density in serum-containing medium, cells tightly adhere to the dish, actin filaments assemble into stress fibers, and YAP predominantly localizes to the nucleus. (Right) Upon Jasp treatment, cells become round and weakly adhere to the dish, actin filaments further assemble into disorganized structures, YAP translocates to the cytoplasm, and the primary cilium is formed. (B) A proposed signaling pathway of Jasp-induced ciliogenesis. Jasp-induced cell rounding and reduced adhesion cause YAP inactivation through the inactivation of Src and the activation of LATS1/2 and other unidentified protein kinases. YAP inactivation leads to cell quiescence and thereby causes ciliogenesis. As EDTA-induced cell rounding and YAP inactivation do not cause ciliogenesis, other pathway(s) independent of YAP inactivation seem to play a role in Jasp-induced ciliogenesis.
